Organism: Albidiferax ferrireducens (strain ATCC BAA-621 / DSM 15236 / T118) (Rhodoferax ferrireducens)

Member: 7-cyano-7-deazaguanine synthase, gene queC (Rfer_0736), UniProt Q220R7, EC 6.3.4.20
  7-carboxy-7-carbaguanine + NH4(+) + 2 ATP => 7-cyano-7-carbaguanine + 2 AMP + 2 diphosphate + 2 H(+) [RHEA:27982]
  7-carboxy-7-carbaguanine + ATP + H(+) => 7-carboxyadenylyl-7-carbaguanine + diphosphate [RHEA:85175]
  7-carboxyadenylyl-7-carbaguanine + NH4(+) => 7-amido-7-carbaguanine + AMP + 2 H(+) [RHEA:85179]
  7-amido-7-carbaguanine + ATP => 7-iminomethyladenylyl-7-carbaguanine + diphosphate [RHEA:85183]
  7-iminomethyladenylyl-7-carbaguanine => 7-cyano-7-carbaguanine + AMP + H(+) [RHEA:85187]
  Cofactors: Zn(2+)
  Evidence for the pathway: by sequence model

Pathway: 7-cyano-7-deazaguanine biosynthesis (purine metabolism) in Albidiferax ferrireducens (strain ATCC BAA-621 / DSM 15236 / T118) (Rhodoferax ferrireducens).
